Candidate Homo sapiens genes, from OCR of the figure and alias matching: NLRP1, NAIP, NLRP3, AIM2, FADD, NLRC4, GSDMD, GSDME, IL1B
Candidate Mus musculus genes, from OCR of the figure and alias matching: Nlrp3, Aim2, Fadd, Nlrc4, Gsdmd, Gsdme

Caption: The canonical pathway upon sensing DAMPs, PAMPs or other cytosolic disturbances results in the recruitment and activation of caspase-1 either directly or through recruitment of the receptor protein ASC. Caspase-1 successively promotes maturation of the precursors of IL-1β and IL-18 into mature forms and cleaves GSDMD. The pore form domain (PFD) of GSDMD interacts with the plasma membrane to form GSDMD pores, resulting in the release of intracellular contents, including IL-1β and IL-18. The noncanonical pathway is initiated by the caspase-11 self-detection of cytosolic LPS in Gram-negative bacteria. Activated caspase-11 (caspase-4 or caspase-5 in humans) successively cleaves GSDMD and induces pyroptosis. The other pathway of pyroptosis can be engaged through mechanisms such as CASP8-GSDMD and CASP3-GSDME. In turn, activated caspase-3 cleaves GSDME to produce GSDMD-cNT, which forms pores in the plasma membrane and activates pyroptosis. The bacteria are recognized by TLR4, which signals via RIP1 to form a cell death complex consisting of RIP1, caspase-8, and FADD. Both this complex cleavage of GSDMD and activation through caspase 1/11 and GSDME cleavage via caspase-3 lead to cell membrane permeabilization and subsequent pyroptosis. In addition, neutrophil elastase (NE) is able to cleave GSDMD independently of caspase activity
Paper: The role of pyroptosis in cancer: pro-cancer or pro-“host”?. Xiaojing Xia, et al. Cell Death Dis. 2019 Sep;10(9):650. PMC6733901, F2
Pathway figure: Pyroptosis in cancer: pro-cancer or pro-“host”?
